Histone-lysine N-methyltransferase SETDB2 (gene SETDB2, UniProt Q96T68, HMDBP05723, locus 13q14); also called Chronic lymphocytic leukemia deletion region gene 8 protein, Lysine N-methyltransferase 1F, SET domain bifurcated 2

Organism: Homo sapiens
EC: 2.1.1.366
Location: Nucleus; Chromosome (Probable)
General function: Involved in DNA binding
Specific function: Histone methyltransferase involved in left-right axis specification in early development and mitosis. Specifically trimethylates 'Lys-9' of histone H3 (H3K9me3). H3K9me3 is a specific tag for epigenetic transcriptional repression that recruits HP1 (CBX1, CBX3 and/or CBX5) proteins to methylated histones. Contributes to H3K9me3 in both the interspersed repetitive elements and centromere-associated repeats. Plays a role in chromosome condensation and segregation during mitosis.
Domains: SET (PF00856), MBD (PF01429), Pre-SET (PF05033)

Reactions:
S-Adenosylmethionine + L-lysine-[histone] = S-Adenosylhomocysteine + N(6)-methyl-L-lysine-[histone] (experimental data)
Protein lysine + S-Adenosylmethionine = Protein N6-methyl-L-lysine + S-Adenosylhomocysteine (experimental data; R03875)
S-Adenosylmethionine + Protein N6-methyl-L-lysine = S-Adenosylhomocysteine + Protein N6,N6-dimethyl-L-lysine (experimental data; R04866)
S-Adenosylmethionine + Protein N6,N6-dimethyl-L-lysine = S-Adenosylhomocysteine + Protein N6,N6,N6-trimethyl-L-lysine (experimental data; R04867)

Pathways:
Lysine degradation (map00310)

Associated metabolites:
S-Adenosylmethionine; S-Adenosylhomocysteine

Gene Ontology:
Biological process: negative regulation of transcription, DNA-dependent; cell division; mitosis; chromosome segregation; heart looping; left/right axis specification
Cellular component: nucleus; chromosome
Component: organelle; membrane-bounded organelle; intracellular membrane-bounded organelle; nucleus
Function: ion binding; cation binding; metal ion binding; binding; catalytic activity; transition metal ion binding; zinc ion binding; transferase activity; nucleic acid binding; dna binding; transferase activity, transferring one-carbon groups; methyltransferase activity; protein methyltransferase activity; protein-lysine n-methyltransferase activity; histone-lysine n-methyltransferase activity
Molecular function: metal ion binding; zinc ion binding; DNA binding; histone methyltransferase activity (H3-K9 specific)
Process: cellular process; cellular component organization at cellular level; organelle organization; chromosome organization; chromatin organization; chromatin modification

References:
PMID 15489334, PMID 17974005, PMID 15057823, PMID 11306461, PMID 20404330, PMID 12754510